Pathway: gluconeogenesis
Organism: Alkaliphilus oremlandii (strain OhILAs) (Clostridium oremlandii (strain OhILAs))

Class: Carbohydrate biosynthesis

Member: Phosphoenolpyruvate carboxykinase (ATP), gene pckA (Clos_0884), UniProt A8MEV2, EC 4.1.1.49
  oxaloacetate + ATP = phosphoenolpyruvate + ADP + CO2 [RHEA:18617]
  Cofactors: Mn(2+)
  Location: Cytoplasm
  Evidence for the pathway: by sequence model
Member: Triosephosphate isomerase, gene tpiA (Clos_0971), UniProt A8MFY0, EC 5.3.1.1
  D-glyceraldehyde 3-phosphate = dihydroxyacetone phosphate [RHEA:18585]
  Location: Cytoplasm
  Evidence for the pathway: by sequence model
